Text mining of the figure suggests these Homo sapiens genes: LYST

Caption: Simplified Scheme of the Biosynthetic Pathway in Arabidopsis Leading to PAs, Flavonols, and Anthocyanins, Including Proposed Vacuolar Transport Steps.Dihydrokaempferol is synthesized from 4-coumaroyl CoA and three molecules of malonyl CoA by the sequential action of chalcone synthase (CHS), chalcone isomerase (CHI), and flavanone 3-hydroxylase (F3H). Enzymes are represented in uppercase bold letters. Corresponding genetic mutations are in lowercase italic letters. Regulatory mutants are indicated by parentheses. AHA10, P-type H+-ATPase; ANR, anthocyanidin reductase; CE, condensing enzyme; DFR, dihydroflavonol reductase; F3′H, flavonol 3′-hydroxylase; FLS, flavonol synthase; (F)GT, (flavonol) glycosyltransferase; LDOX, leucoanthocyanidin dioxygenase.
Paper: The Arabidopsis MATE Transporter TT12 Acts as a Vacuolar Flavonoid/H+-Antiporter Active in Proanthocyanidin-Accumulating Cells of the Seed Coat. Krasimira Marinova, et al. Plant Cell. 2007 Jun;19(6):2023-2038. PMC1955721, F1
Pathway figure: The Arabidopsis MATE Transporter TT12 Acts as a Vacuolar Flavonoid/H+-Antiporter Active in Proanthocyanidin-Accumulating Cells of the Seed Coat
